# Risedronic acid
KEGG compound C08233
Also called: Risedronate

[Properties]
  Formula: C7H11NO7P2
  Exact mass: 283.0011
  Mol weight: 283.11

[Comment]
  Same as: D08484

[Cross-references]
  CAS: 105462-24-6
  PubChem: 10432
  ChEBI: 8869
  PDB-CCD: RIS[PDBj]
  J-GLOBAL: J476.065D
